Reaction: 8 NADH + 9 acetyl-CoA + diphosphate + 8 ubiquinol-8 + 8 H(+) + AMP = 8 ubiquinone-8 + octadecanoate + ATP + 9 CoA + 8 NAD(+) + 8 H2O
Mass and charge balanced.
Compounds:
- NADH (MNXM10; chebi:57945), C21H27N7O14P2, charge -2, SMILES NC(=O)C1=CN([C@@H]2O[C@H](COP(=O)([O-])OP(=O)([O-])OC[C@H]3O[C@@H](N4C=NC5=C4N=CN=C5N)[C@H](O)[C@@H]3O)[C@@H](O)[C@H]2O)C=CC1
- acetyl-CoA (MNXM1104266; chebi:57288), C23H34N7O17P3S, charge -4, SMILES CC(=O)SCCNC(=O)CCNC(=O)[C@H](O)C(C)(C)COP(=O)([O-])OP(=O)([O-])OC[C@H]1O[C@@H](N2C=NC3=C2N=CN=C3N)[C@H](O)[C@@H]1OP(=O)([O-])[O-]
- diphosphate (MNXM11; chebi:33019), HO7P2, charge -3, SMILES [H]OP(=O)([O-])OP(=O)([O-])[O-]
- ubiquinol-8 (MNXM191; chebi:61682), C49H76O4, charge 0, SMILES COC1=C(O)C(C)=C(C/C=C(\C)CC/C=C(\C)CC/C=C(\C)CC/C=C(\C)CC/C=C(\C)CC/C=C(\C)CC/C=C(\C)CCC=C(C)C)C(O)=C1OC
- H(+) (MNXM1; mnx:PROTON), H, charge 1, SMILES [H+]
- AMP (MNXM728294; chebi:456215), C10H12N5O7P, charge -2, SMILES NC1=NC=NC2=C1N=CN2[C@@H]1O[C@H](COP(=O)([O-])[O-])[C@@H](O)[C@H]1O
- ubiquinone-8 (MNXM1368798; chebi:61683), C49H74O4, charge 0, SMILES COC1=C(OC)C(=O)C(C/C=C(\C)CC/C=C(\C)CC/C=C(\C)CC/C=C(\C)CC/C=C(\C)CC/C=C(\C)CC/C=C(\C)CCC=C(C)C)=C(C)C1=O
- octadecanoate (MNXM236; chebi:25629), C18H35O2, charge -1, SMILES CCCCCCCCCCCCCCCCCC(=O)[O-]
- ATP (MNXM3; chebi:30616), C10H12N5O13P3, charge -4, SMILES NC1=NC=NC2=C1N=CN2[C@@H]1O[C@H](COP(=O)([O-])OP(=O)([O-])OP(=O)([O-])[O-])[C@@H](O)[C@H]1O
- CoA (MNXM727276; chebi:57287), C21H32N7O16P3S, charge -4, SMILES CC(C)(COP(=O)([O-])OP(=O)([O-])OC[C@H]1O[C@@H](N2C=NC3=C2N=CN=C3N)[C@H](O)[C@@H]1OP(=O)([O-])[O-])[C@@H](O)C(=O)NCCC(=O)NCCS
- NAD(+) (MNXM8; chebi:57540), C21H26N7O14P2, charge -1, SMILES NC(=O)C1=CC=C[N+]([C@@H]2O[C@H](COP(=O)([O-])OP(=O)([O-])OC[C@H]3O[C@@H](N4C=NC5=C4N=CN=C5N)[C@H](O)[C@@H]3O)[C@@H](O)[C@H]2O)=C1
- H2O (WATER; mnx:WATER), H2O, charge 0, SMILES [H]O[H]

The same reaction in each source database:
- ModelSEED: 8 H2O + ATP + 8 NAD + 9 CoA + ocdca + 8 Ubiquinone-8 = 8 NADH + PPi + AMP + 9 Acetyl-CoA + 9 H+ + 8 Ubiquinol-8

Names: Fatty acid oxidation (octadecanoate:ubiquinone); FAO7

Source identifiers: ModelSEED rxn13699
MetaNetX MNXR137653
